# SoxR regulon

Organism: Chromobacterium violaceum ATCC 12472
Source: RegPrecise 3
Regulator type: Transcription factor
Regulation mode: activator (repressor)
Size: 2 genes in 1 operons
Method: comparative genomics reconstruction; positions are relative to the first gene's start codon

Regulated operons:
- wrbA-PF00903. Site: ACTTCAAGTTAACTTGAACT at -58 (score 5.2). Genes: wrbA (CV2794): Multimeric flavodoxin; PF00903 (CV2795): Glyoxalase/bleomycin resistance protein/dioxygenase.

Biological process: Superoxide stress response
Effector: Paraquat
Regulator family: MerR
Regulator locus tag: CV2793
Regulog: SoxR - Various betaproteobacteria
